A logical model


Species
- IL6: levels 0-1; fixed. Interleukin-6  (P05231, P40189).  Microenvironment cue highly concentrated during chronic inflammation in malignant tumours (Landskron et al. 2014). Promotes down-regulation of E-cadherin mediated cell adhesion during EMT in breast cancer  (Xie et al. 2012).   Effect: Positive regulation of JAK-STAT/MAPK cascade (GO:0046427, GO:0043410). 0 = basal activity  1 = high activity
- ROS: levels 0-1; fixed. Reactive oxygen chemical species (ROS).  Produced in the tumour microenvironment by hypoxia and inflammation. Thought to be involved in EMT and tumour invasion in combination with ECM, cytokines and growth factors (Gilkes et al 2014, Landskron et al. 2014).   Effect: Oxidation potential required for the transcription activation of HIF1a and activity inhibition of proteins (Solaini et al. 2010, Landskron et al. 2014). 0 = basal activity  1 = high activity
- Extracellular matrix stiffnes: symbol ECM; levels 0-1; fixed. Collagen / fibronectin induced extracellular matrix stiffness (Frantz et al. 2010).  Promotes the formation of focal adhesions and increases the migration potential in tumours (Canel et al. 2013).  Effect: Integrin signalling activation potential (Frantz et al. 2010, Canel et al. 2013) 0 = basal activity 1 = high activity
- EGF: levels 0-1; fixed. Epidermal growth factor (Schneider & Wolf 2009).  Endocrine or paracrine signal from the microenvironment required for all epithelial tissues that can induce loss of cell-cell adhesion and EMT (Schneider & Wolf 2009, Liu et al. 2014).  Effect: activation of growth factor receptor protein family HER1 and HER2 (Schneider & Wolf 2009). 0 = basal activity 1 = high activity
- Hepatocyte growth factor: symbol HGF; levels 0-1; fixed. Hepatocyte growth factor (P14210).  Paracrine signal from the microenvironmet  involved in liver and other epithelial tissues regeneration that stimulate EMT (Nakamura  et al. 2011, Farrell et al. 2014).  Effect: hepatocyte growth factor receptor activation  (Nakamura  et al. 2011) 0 = basal activity 1 = high activity
- B-cell receptor like  : symbol RPTPL; levels 0-1; fixed. Generic Receptor Protein-Tyrosine Phosphatase  Ligand (Q15262; P07996).   Neigbour cell signal through cell-cell contact (e.g. RPTP kappa or Thrombospondin-1) that activate receptor protein tyrosine phosphatases kappa and DEP1 (Mohebiany et al. 2013, Takahashi et al. 2012).  Effect: Binding to RPTPs in cell-cell contacts (Mohebiany et al. 2013, Takahashi et al. 2012) 0 = basal activity   1 = high activity
- FAT4L: levels 0-1; fixed. Generic FAT4 ligands (Q96JQ0).  Neigbour cell signal through cell-cell contact that activates Hippo signalling by FAT4 receptor/ligand binding (Mao et al. 2015, 2016).  Effect: FAT4 binding  (Mao et al. 2015, 2016). 0 = basal activity   1 = high activity
- DELTA: levels 0-1; fixed. Delta-like protein ligands (P78504; O00548).  Neigbour cell signal through cell-cell contact that participates in EMT and enhances cancer invasion (Espinoza & Miele 2013).  Effect: positive regulation of Notch signaling pathway (GO:0045747) 0 = basal activity 1 = high activity
- NOTCH: levels 0-1. Neurogenic locus notch homolog protein (P46531).  Considered to enhance invasion of human carcinomas through EMT by the crosstalk with EGFR and AKT/NFkB signalling (Espinoza & Miele et al.  2013).    Effect: transcription factor activity, sequence-specific DNA binding (GO:0003700)  0 = basal activity 1 = high activity
- CSL: levels 0-1. C protein binding factor 1/Suppressor of Hairless/Lag-1 active complex (Wang et al. 2010).  Protein complex that activates NOTCH induced gene expression, enhances EMT through the crosstalk with TGF beta and EGF signalling  (Wang et al. 2010, Espinoza & Miele 2013).   Effect: transcription factor activity (Wang et al. 2010, Espinoza & Miele 2013) 0 = basal activity 1 = high activity
- TGFb-TGFbR: levels 0-1. Transforming growth factor beta 1 ligand/receptor complex (P01137;  P36897).  Negative regulation of cell-cell adhesion (GO:0022408).  Effect: signal transducer activity, downstream of receptor (GO:0005057) 0 = basal activity   1 = high activity
- SMAD: levels 0-1. SMAD 2, 3 and 4 signal transducer complex (P84022; Q13485; Q15796).   TGFb signalling cascade component that promotes EMT and down-regulation of E-cadherin mediated cell-cell adhesion (Lamouille et al. 2014).                                                                 Effect: transcription factor activity, sequence-specific DNA binding (GO:0003700)  0 = basal activity 1 = high activity
- Met proto-oncogene : symbol MET; levels 0-1. Hepatocyte growth factor receptor (P08581).  Transmembrane protein with tyrosine kinase activity that senses HGF in the microenvironment and promotes EMT, frequently associated to many types of invasive cancers (Organ et al. 2011).                                                    Effect: protein tyrosine kinase activity (GO:0004713) 0 = basal activity 1 = high activity
- EGFR: levels 0-1. Human epidermal growth factor receptor family members 1 and 2  (P00533; P04626).  Induces down-regulation of E-cadherin mediated cell adhesion and promotes EMT (Lu et al. 2003, Baker et al. 2014, Roskoski 2014).     Effect: signal transducer, downstream of receptor, with protein tyrosine kinase activity (GO:0004716) 0 = basal activity  1 = high activity (HER1+ HER2 signalling)
- RAS: levels 0-1. Ras GTPase family of proteins (P01116; P01112).  Oncogenic protein that participates in EMT and cancer invasion by activating MAPK and IP3K/AKT signalling (Jancík et al. 2010).  Effect: positive regulation of Ras protein signal transduction (GO:0046579) 0 = basal activity 1 = high activity
- GTPase HRAS: symbol RAF1; levels 0-1. Proto-oncogene serine/threonine-protein kinase Raf 1 (uniprot:P04049).  Activator of MAPK signalling during growth factors and ECM induced EMT (Lamouille et al. 2014, Farahani et al. 2014).   Efect: activation of MAPKK activity (GO:0000186) 0 = basal activity 1 = high activity
- Dual specificity mitogen-activated protein kinase kinase : symbol MEK; levels 0-1. Dual specificity mitogen-activated kinase kinase (Q02750).  Component of MAPK signalling, participates in E-cadherin mediated cell-cell adhesion during EMT (Lamouille et al. 2014, Farahani et al. 2014).   Effect: MAP kinase kinase activity (GO:0004708) 0 = basal activity 1 = high activity
- Mitogen-activated protein kinase : symbol ERK; levels 0-1. Mitogen-activated kinase (P28482).  Component of MAPK signalling, participates in dow-regulation of E-cadherin mediated cell-cell adhesion during EMT (Lamouille et al. 2014, Farahani et al. 2014).   Effect: MAP kinase activity (GO:0004707) 0 = basal activity 1 = high activity
- Signal transducer and activator of transcription: symbol STAT3; levels 0-1. Signal transducer and activator of transcription 3 (P40763).  Participates as co-activator in the down-regulation of E-cadherin mediated cell-cell adhesion during EMT (Lamouille et al. 2014).  Effect: transcription factor binding (GO:0008134)  0 = basal activity 1 = high activity
- Janus kinase : symbol JNK; levels 0-1. Janus kinase (P23458).  Down-regulates E-cadherin mediated cell-cell adhesion and participates in EMT (You et al. 2013, Lamouille et al. 2014).  Effect: protein tyrosine kinase activity (GO:0004713) 0 = basal activity 1 = high activity
- RAC-alpha serine/threonine-protein kinase (Murine Thymoma viral oncogene): symbol AKT; levels 0-1. RAC-alpha serine/threonine-protein kinase 1/2 (P31749; P31751).  Cross-talks with beta-catenin/Wnt signalling and induces a survival phenotype in invasive tumours (Larue & Bellacosa et al. 2005, Pereira et al. 2015).   Effect: protein serine/threonine/tyrosine kinase activity (GO:0004712) 0 = basal activity 1 = high activity
- phosphoinositide-3-kinase: symbol PI3K; levels 0-1. Phosphatidylinositol 4,5-bisphosphate 3-kinase (P42336).  Activator of AKT signalling pathway during EMT, crosstalk with several signalling pathways including E-Cadherin (Larue & Bellacosa et al. 2005).   Effect: Phosphatidylinositol 4,5-bisphosphate 3-kinase activity (GO:0046934)  0 = basal activity 1 = high activity
- NFkB: levels 0-1. Nuclear factor NF-kappa-B complex (Q04206; P19838; Q00653).  Participates in the SNAI induced downregulation of E-cadherin cell-cell adhesion during EMT (Lamouille et al. 2014).   Effect: transcription factor activity, sequence-specific DNA binding (GO:0003700) 0 = basal activity 1 = high activity
- HIF1a: levels 0-1. Hypoxia-inducible factor 1-alpha (Q16665).  Promotes EMT and metastasis in tumours (liu et al. 2015, Rankin & Giaccia 2016).   Effect: transcription factor activity, sequence-specific DNA binding (GO:0003700) 0 = basal activity 1 = high activity
- Membrane Frizzled homolog protein receptor : symbol Wnt-Frizzled; levels 0-1. Human homolog Wnt and Frizzled ligand/receptor complex (Q9UP38; P04628).  Component of the beta-catenin/Wnt signalling, negatively regulates cell-cell adhesion (MacDonald et al. 2009).   Effect: positive regulation of canonical Wnt signaling pathway (GO:0090263)  0 = basal activity 1 = high activity
- Segment polarity protein dishevelled homolog DVL: symbol DVL; levels 0-1. Human homolog of segment polarity protein dishevelled 1 (O14640).  Component of beta-catenin/Wnt signalling, acts as a scaffold to maintain the signal to repress the beta-catenin destruction complex formation (MacDonald et al. 2009).                                              Effect: positive regulation of canonical Wnt signaling pathway (GO:0090263)  0 = basal activity 1 = high activity
- Casein kinase alpha : symbol CK1; levels 0-1. Casein kinase 1 (P48729).  Component of the beta-catenin/Wnt signalling (Stamos & Weis et al. 2013), down-regulates E-cadherin mediated cell adhesion (Schittek & Sinnberg et al. 2014).  Effect: protein kinase activity (GO:0004672) 0 = basal activity 1 = high activity
- b-Cat_nuc: levels 0-1. β-catenin in the nucleus (P35222).  Activator of Wnt transcription, causes reduction of E-cadherin mediated cell-cell adhesion (Daugherty & Gottardi 2007).   Effect: transcription coactivator activity (GO:0003713) 0 = basal activity 1 = high activity
-   : symbol TCF_LEF; levels 0-1. Transcription factor TCF/LEF family  (IPR024940; Q9NQB0; Q9UJU2).  Transcription factor activated by the beta-catenin/Wnt signalling and associated to the downregulation of E-cadherin mediated cell-cell adhesion during EMT (Lamouille et al. 2014, Daugherty & Gottardi et al. 2007).   Effect: transcription factor activity, sequence-specific DNA binding (GO:0003700) 0 = basal activity 1 = high activity
- CD44 antigen : symbol CD44; levels 0-1. Hyaluronic acid and CD44 antigen ligand/receptor complex (P16070).  Interacts with integrins and receptor tyrosine kinases, considered to be involved in the initiation of metastasis (Orian-Rousseau et al. 2015, Farahani et al. 2014).    Effect: positive regulation of peptidyl-tyrosine phosphorylation (GO:0050731) 0 = basal activity 1 = high activity
- Snail homolog (Zinc finger protein SNAI1 or SNAI2): symbol SNAI; levels 0-1. Human homolog Zinc finger protein snail 1 and 2 (O95863; O43623).     Binds to the promotor of E-cadherin gene and repress gene expression, down-regulates cell-cell adhesion and promotes EMT (Herreros et al. 2011, Lamouille et al. 2014).   Effect: transcription factor activity, RNA polymerase II distal enhancer sequence-specific binding (GO:0003705) 0 = basal activity 1 = high activity
- ZEB: levels 0-1. Zinc finger E-box-binding homeobox protein 1 and 2 (P37275; O60315).   Binds to the promotor gene of E-cadherin and repress gene expression, downregulates cell-cell adhesion and promotes EMT (Lamouille et al. 2014).   Effect: transcription factor activity, RNA polymerase II distal enhancer sequence-specific binding (GO:0003705) 0 = basal activity 1 = high activity
- ITGab: levels 0-1. Transmembrane integrins alpha5/beta 1 and alpha6/beta4 dimers (Mierke et al. 2011, Stewart & O'Connor 2015).  Key components of focal adhesions that bind to ECM and propagate a outside-in signal; alpha5/beta 1 dimer induces high focal adhesion contractility (Mierke et al. 2011) and alpha6/beta4 dimer enhances integrin signalling intensity (O'Connor 2015).  VARIABLE MEANING: beta 1 and beta 4 integrin signalling (Mierke et al. 2011, Stewart & O'Connor 2015). 0 = basal activity  1 = high activity (beta 1+ beta 4 signalling)
- Integrin-linked protein kinase: symbol ILK; levels 0-1. Integrin-linked protein kinase (Q13418).  Participates in integrin signalling and focal adhesion formation (Canel et al. 2013).    Effect: positive regulation of cell-matrix adhesion (GO:0001954).  0 = basal activity 1 = high activity
- Serine/threonine-protein kinase PAK 1: symbol PAK; levels 0-1. Serine/threonine-protein kinase PAK1 (Q13153).  Key activator of Focal adhesion formation (Vicente-Manzanareset al. 2011).    Effect: protein kinase activity (GO:0004672) 0 = basal activity 1 = high activity
- FAK: symbol FAK_SRC; levels 0-1. Focal adhesion kinase (Q05397) complex with tyrosine-protein kinase Src (P12931) complex.  Participates in the focal adhesion formation and turnover, involved in the control of cell-cell adhesion and cancer invasion (Bolós et al. 2010).   Effect: signal transducer activity (GO:0004871) 0 = basal activity 1 = high activity
- Ras Activator protein 1 : symbol RAP1; levels 0-1. Ras-related protein Rap-1 (P62834).  Involved in the transport of E-cadherin, integrins beta1 and co-activation of MAPK/JNK signalling (Retta et al. 2006).       Effect: protein transporter activity (GO:0008565) 0 = basal activity 1 = high activity
- Receptor tyrosine phosphatases : symbol RPTP; levels 0-1. Receptor-type Protein-Tyrosine Phosphatase family members (Q12913; Q15262; P28827).  Promotes cell-cell adhesion by interacting with E-cadherin/catenins complex and counteracting the effect of receptor tyrosine kinases (den Hertog et al. 2008, Xu et al. 2012).   Effect: transmembrane receptor protein tyrosine phosphatase activity (GO:0005001)  0 = basal activity 1 = high activity
- SRC: levels 0-1. Free form of proto-oncogene tyrosine-protein kinase Src (P12931).  Participates in the dissolution of adherent junctions and is able to sustain MAPK and STAT3 oncogenic signaling under over-expressed conditions in tumours (Kim et al. 2009).   Effect: protein tyrosine kinase activity (GO:0004713)  0 = basal activity 1 = high activity
- FAT4: levels 0-1. Human homolog of Drosophila FAT4 protein receptor (Q6V0I7).   Acts as a tumour suppressor by regulating the hippo signalling (Katoh 2012).  Effect: negative regulation of hippo signaling (GO:0035329)  0 = basal activity 1 = high activity
- Protocadherin Fat 4: symbol LATS; levels 0-1. Large tumour suppressor complex LATS1/2 (O95835; Q9NRM7).   Tumor suppressor that negatively regulates Wnt/beta-catenin signalling pathway by preventing YAP1 nuclear translocation in the Hippo signaling pathway (Hao et al. 2008, Varelas et al. 2010).    Effect: Negative regulation of canonical Wnt signaling pathway  (GO:0090090)  0 = basal activity 1 = high activity
- YAP_TAZ: levels 0-1. Transcriptional coactivators YAP and TAZ (P46937; Q9GZV5).  Hippo signalling component that participates in TGF-beta and beta-catenin/Wnt signalling activation as co-activators (Kim & Jho 2014).  Effect: transcription coactivator activity (GO:0003713) 0 = basal activity 1 = high activity
- glycogen synthase kinase 3 beta : symbol GSK3B; levels 0-1. Glycogen synthase kinase 3 beta (P49841).   Negative regulator of both beta-catenin/Wnt signalling and Snail induced EMT, promotes cell-cell adhesion (MacDonald et al. 2009, Lamouille et al. 2014).  Effect: protein kinase activity (GO:0004672) 0 = basal activity 1 = high activity
- Destruction complex: symbol Dest_Complex; levels 0-1. β-catenin destruction complex (Stamos & Weis et al. 2013).  Component of beta-catenin/Wnt signalling, acts on cytoplasmic beta-catenin preventing the nuclear translocation by targeting beta-catenin to degradation (Stamos & Weis et al. 2013).   Effect: Binding to beta-catenin and CK1 (Stamos & Weis et al. 2013). 0 = basal activity 1 = high activity
- miR200: levels 0-1. Micro RNA 200 family (Humphries & Yang et al. 2015).    Promotes E-cadherin mediated cell-cell adhesion by preventing EMT (Humphries & Yang et al. 2015).   Effect: repression of ZEB gene expression (Humphries & Yang et al. 2015). 0 = basal activity 1 = high activity
- CDH1: levels 0-1. Cadherin 1 gene product (999).  Translation of the gene produces the protein E-cadherin which is required for cell-cell adhesion (Lamouille et al. 2014).                                                                                                                    Effect: synthesis of E-cadherin protein  0 = basal activity 1 = high activity
- p120ctn catenin associated protein ( delta catenin) : symbol p120; levels 0-1. Unphosphorylated form of δ-catenin (O60716).   The unphosphorylated form promotes cell-cell adhesion by stabilizing E-cadherin at the membrane (Xiao et al. 2007, Hong et al. 2016). This prevents canonical Wnt signalling activation because the phosphorylation of δ-catenin is required for nuclear translocation and TCF/LEF co-activation (Hong et al. 2016).   Effect: Cadherin binding involved in cell-cell adhesion (GO:0098641)  0 = basal activity 1 = high activity
- free form of beta catenin protein (located in the cytoplasm)  : symbol b-Cat_mem; levels 0-1. β-catenin in the membrane (P35222).  Binds to E-cadherin in the membrane and participates in cell-cell adhesion by reinforcing the adherens junctions (Daugherty & Gottardi 2007).     Effect: Cadherin binding involved in cell-cell adhesion (GO:0098641)       0 = basal activity 1 = high activity
- Functional E-Cadherin level at surface : symbol E-Cad_mem; levels 0-2. E-cadherin in the membrane (P12830).  Key adhesion molecule that ensures epithelial cell-cell adhesion by homophilic binding (Gumbiner et al. 2005, Farahani et al. 2014).                                                                          Effect: cell adhesion molecule binding (GO:0050839)  0 = basal activity 1 = intermediate activity 2 = high activity
- Focal_Adhesion_Dynamics: levels 0-1. Focal adhesion dynamics (Vicente-Manzanares et al. 2011).  Reflects the adherent capacity of cells to move along the extracellular matrix. Frequently associated to cancer invasion (Vicente-Manzanares et al. 2011, Nagano et al. 2012, Kim & Wirtz 2013).   Effect: dynamic formation and turnover of focal adhesions (Nagano et al. 2012) 0 = basal dynamics 1 = high dynamics
- Cell-cell adhesion strenght: symbol Cell-Cell_Adhesion; levels 0-2. E-cadherin mediated cell-cell adhesion strength (Le Bras et al. 2012).  Critical property that changes during EMT and is thought to play a role in cancer invasion (Le Bras et al. 2012,  Canel et al. 2013).   Effect: potential for cell-cell adhesion  (Le Bras et al. 2012,  Canel et al. 2013).  0 = basal 1 = intermediate 2 = high

Logical rules
- NOTCH: level 1 if DELTA and not DVL; otherwise 0
   inputs: Segment polarity protein dishevelled homolog DVL (inhibits), DELTA (activates)
   PMID 23973264
- CSL: level 1 if NOTCH; otherwise 0
   inputs: NOTCH (activates)
   PMID 23973264
- TGFb-TGFbR: level 1 if TCF_LEF; otherwise 0
   inputs:    (activates)
- SMAD: level 1 if TGFb-TGFbR and ILK and YAP_TAZ; otherwise 0
   inputs: Integrin-linked protein kinase (activates), YAP_TAZ (activates), TGFb-TGFbR (activates)
   PMID 24556840
- Met proto-oncogene : level 1 if (CD44 or HGF or ITGab) and not RPTP; otherwise 0
   inputs: CD44 antigen  (activates), Hepatocyte growth factor (activates), Receptor tyrosine phosphatases  (inhibits), ITGab (activates)
   PMID 22128289
- EGFR: level 1 if (EGF or CSL or TGFb-TGFbR or SRC or ITGab) and not RPTP; otherwise 0
   inputs: CSL (activates), TGFb-TGFbR (activates), SRC (activates), EGF (activates), Receptor tyrosine phosphatases  (inhibits), ITGab (activates)
   PMID 14706341, PMID 25566499, PMID 24269963
- RAS: level 1 if (TGFb-TGFbR or MET or FAK_SRC or IL6 or SRC or EGFR) and not GSK3B; otherwise 0
   inputs: EGFR (activates), TGFb-TGFbR (activates), SRC (activates), Met proto-oncogene  (activates), FAK (activates), glycogen synthase kinase 3 beta  (inhibits), IL6 (activates)
   PMID 20617134
- GTPase HRAS: level 1 if (RAS and not ERK) or (RAS and RAP1); otherwise 0
   inputs: RAS (activates), Ras Activator protein 1  (activates), Mitogen-activated protein kinase  (inhibits)
   PMID 24556840, PMID 24531939
- Dual specificity mitogen-activated protein kinase kinase : level 1 if RAF1 or PAK; otherwise 0
   inputs: GTPase HRAS (activates), Serine/threonine-protein kinase PAK 1 (activates)
   PMID 24556840, PMID 24531939
- Mitogen-activated protein kinase : level 1 if MEK; otherwise 0
   inputs: Dual specificity mitogen-activated protein kinase kinase  (activates)
   PMID 24556840, PMID 24531939
- Signal transducer and activator of transcription: level 1 if SRC or JNK; otherwise 0
   inputs: SRC (activates), Janus kinase  (activates)
   PMID 24573038
- Janus kinase : level 1 if (RAP1 and RAS and TGFb-TGFbR and not ERK) or IL6; otherwise 0
   inputs: RAS (activates), Ras Activator protein 1  (activates), Mitogen-activated protein kinase  (inhibits), TGFb-TGFbR (activates), IL6 (activates)
   PMID 24556840, PMID 24868495
- RAC-alpha serine/threonine-protein kinase (Murine Thymoma viral oncogene): level 1 if (PI3K or ILK) and SNAI; otherwise 0
   inputs: Integrin-linked protein kinase (activates), Snail homolog (Zinc finger protein SNAI1 or SNAI2) (activates), phosphoinositide-3-kinase (activates)
   PMID 16288291, PMID 26136161
- phosphoinositide-3-kinase: level 1 if (RAS or FAK_SRC or IL6) and (not b-Cat_mem or not E-Cad_mem:2); otherwise 0
   inputs: RAS (activates), Functional E-Cadherin level at surface  (inhibits), FAK (activates), IL6 (activates), free form of beta catenin protein (located in the cytoplasm)   (inhibits)
   PMID 16288291
- NFkB: level 1 if (AKT or ROS) and CSL and SMAD; otherwise 0
   inputs: CSL (activates), RAC-alpha serine/threonine-protein kinase (Murine Thymoma viral oncogene) (activates), SMAD (activates), ROS (activates)
   PMID 24556840
- HIF1a: level 1 if ROS and (STAT3 or NFkB); otherwise 0
   inputs: NFkB (activates), ROS (activates), Signal transducer and activator of transcription (activates)
   PMID 27124451, PMID 25559953
- Membrane Frizzled homolog protein receptor : level 1 if TCF_LEF; otherwise 0
   inputs:    (activates)
   PMID 19619488
- Segment polarity protein dishevelled homolog DVL: level 1 if Wnt-Frizzled and YAP_TAZ; otherwise 0
   inputs: YAP_TAZ (activates), Membrane Frizzled homolog protein receptor  (activates)
   PMID 19619488
- Casein kinase alpha : level 1 if Wnt-Frizzled and not Dest_Complex; otherwise 0
   inputs: Destruction complex (inhibits), Membrane Frizzled homolog protein receptor  (activates)
   PMID 23169527, PMID 25306547
- b-Cat_nuc: level 1 if not Dest_Complex and YAP_TAZ and not b-Cat_mem; otherwise 0
   inputs: YAP_TAZ (activates), Destruction complex (inhibits), free form of beta catenin protein (located in the cytoplasm)   (inhibits)
   PMID 17928543
-   : level 1 if (not p120 and b-Cat_nuc) or (TCF_LEF and MET and AKT); otherwise 0
   inputs: RAC-alpha serine/threonine-protein kinase (Murine Thymoma viral oncogene) (activates),    (activates), Met proto-oncogene  (activates), p120ctn catenin associated protein ( delta catenin)  (inhibits), b-Cat_nuc (activates)
   PMID 24556840, PMID 17928543
- CD44 antigen : level 1 if TCF_LEF; otherwise 0
   inputs:    (activates)
   PMID 25904917, PMID 24531939
- Snail homolog (Zinc finger protein SNAI1 or SNAI2): level 1 if ((ERK and SMAD and (TCF_LEF or CSL)) or (JNK and SMAD and NFkB)) and (STAT3 or PAK or HIF1a or not GSK3B); otherwise 0
   inputs: NFkB (activates), CSL (activates), Mitogen-activated protein kinase  (activates),    (activates), Janus kinase  (activates), SMAD (activates), Serine/threonine-protein kinase PAK 1 (activates), glycogen synthase kinase 3 beta  (inhibits), HIF1a (activates), Signal transducer and activator of transcription (activates)
   PMID 20455012, PMID 24556840
- ZEB: level 1 if not miR200 and SMAD; otherwise 0
   inputs: miR200 (inhibits), SMAD (activates)
   PMID 24556840
- ITGab: level 1 if ECM or ((TGFb-TGFbR or CD44 or EGFR or ZEB) and RAP1); otherwise 0
   inputs: EGFR (activates), Extracellular matrix stiffnes (activates), Ras Activator protein 1  (activates), TGFb-TGFbR (activates), CD44 antigen  (activates), ZEB (activates)
   PMID 21224397, PMID 26121317
- Integrin-linked protein kinase: level 1 if ITGab; otherwise 0
   inputs: ITGab (activates)
   PMID 23525005
- Serine/threonine-protein kinase PAK 1: level 1 if FAK_SRC or PI3K; otherwise 0
   inputs: phosphoinositide-3-kinase (activates), FAK (activates)
   PMID 22194302
- FAK: level 1 if ITGab and (EGFR or MET) and ERK and (SRC or FAK_SRC); otherwise 0
   inputs: EGFR (activates), Mitogen-activated protein kinase  (activates), SRC (activates), Met proto-oncogene  (activates), ITGab (activates), FAK (activates)
   PMID 20616959
- Ras Activator protein 1 : level 1 if FAK_SRC or CDH1; otherwise 0
   inputs: CDH1 (activates), FAK (activates)
   PMID 16546572
- Receptor tyrosine phosphatases : level 1 if RPTPL and not ROS and not SRC; otherwise 0
   inputs: SRC (inhibits), ROS (inhibits), B-cell receptor like   (activates)
   PMID 22851429, PMID 18298791
- SRC: level 1 if (MET or EGFR) and not FAK_SRC; otherwise 0
   inputs: EGFR (activates), Met proto-oncogene  (activates), FAK (inhibits)
   PMID 19787002
- FAT4: level 1 if FAT4L and not ERK; otherwise 0
   inputs: Mitogen-activated protein kinase  (inhibits), FAT4L (activates)
   PMID 23076869
- Protocadherin Fat 4: level 1 if (b-Cat_mem:1 and E-Cad_mem and not PI3K) or FAT4; otherwise 0
   inputs: phosphoinositide-3-kinase (inhibits), FAT4 (activates), Functional E-Cadherin level at surface  (regulates), free form of beta catenin protein (located in the cytoplasm)   (activates)
   PMID 18158288, PMID 20412773
- YAP_TAZ: level 1 if not LATS; otherwise 0
   inputs: Protocadherin Fat 4 (inhibits)
   PMID 25154721
- glycogen synthase kinase 3 beta : level 1 if not DVL and not ERK and not AKT; otherwise 0
   inputs: RAC-alpha serine/threonine-protein kinase (Murine Thymoma viral oncogene) (inhibits), Mitogen-activated protein kinase  (inhibits), Segment polarity protein dishevelled homolog DVL (inhibits)
   PMID 19619488, PMID 24556840
- Destruction complex: level 1 if GSK3B and b-Cat_mem; otherwise 0
   inputs: glycogen synthase kinase 3 beta  (activates), free form of beta catenin protein (located in the cytoplasm)   (activates)
   PMID 23169527, PMID 21471006
- miR200: level 1 if not ZEB and not SNAI; otherwise 0
   inputs: Snail homolog (Zinc finger protein SNAI1 or SNAI2) (inhibits), ZEB (inhibits)
   PMID 25762624
- CDH1: level 1 if not ZEB or not SNAI; otherwise 0
   inputs: Snail homolog (Zinc finger protein SNAI1 or SNAI2) (inhibits), ZEB (inhibits)
   PMID 24556840
- p120ctn catenin associated protein ( delta catenin) : level 1 if (not MET and not SRC and not CK1) or RPTP; otherwise 0
   inputs: Casein kinase alpha  (inhibits), SRC (inhibits), Met proto-oncogene  (inhibits), Receptor tyrosine phosphatases  (activates)
   PMID 16949165, PMID 26477567
- free form of beta catenin protein (located in the cytoplasm)  : level 1 if (not MET and not SRC and not FAK_SRC and not JNK and CDH1) or (RPTP and CDH1); otherwise 0
   inputs: CDH1 (activates), SRC (inhibits), Janus kinase  (inhibits), Met proto-oncogene  (inhibits), Receptor tyrosine phosphatases  (activates), FAK (inhibits)
   PMID 17928543
- Functional E-Cadherin level at surface : level 2 if CDH1 and p120 and RAP1; level 1 if CDH1 and RAP1 and not p120; otherwise 0
   inputs: Ras Activator protein 1  (activates), CDH1 (activates), p120ctn catenin associated protein ( delta catenin)  (activates)
   PMID 16025097, PMID 24531939
- Focal_Adhesion_Dynamics: level 1 if ITGab and PAK and FAK_SRC; otherwise 0
   inputs: Serine/threonine-protein kinase PAK 1 (activates), ITGab (activates), FAK (activates)
   PMID 22194302, PMID 22319531, PMID 23628962
- Cell-cell adhesion strenght: level 2 if b-Cat_mem and E-Cad_mem:2; level 1 if E-Cad_mem:1 or (E-Cad_mem:2 and not b-Cat_mem); otherwise 0
   inputs: Functional E-Cadherin level at surface  (regulates), free form of beta catenin protein (located in the cytoplasm)   (activates)
   PMID 22796940, PMID 23525005

This is dfbd88dcfbc18d93c01c5770d279750ec5fe9d7f Model (GINsim logical model, repository rjpais/CALMproj).



Logical network model of the regulation cell-cell and  focal adhesion dynamics.  

Model is composed by a total of 51 nodes and 136 interactions:
-8 inputs (signals from ECM and neighbouring cells).
- 2 outputs (cell-cell adhesion strength and focal adhesion dynamics). 
- 41 internal nodes (membrane proteins, signalling cascade proteins, transcription factors genes and micro RNA). 

Network model includes: 
1) Phospho-regulation of E-cadherin/catenins complex;
2) Transcriptional regulation of E-cadherin by SNAIL and ZEB; 
3) Growth factors & integrin signalling crosstalk;
4) Notch, TGFb & growth factor signalling crosstalk; 
5) Hippo & Wnt/beta-catenin signalling crosstalk.
6) STAT3 and Hypoxia Signalling.